Organism: Pseudescherichia vulneris (Escherichia vulneris)

Sub-pathway: pyruvate from D-glyceraldehyde 3-phosphate
Step 1 of 5: Glyceraldehyde-3-phosphate dehydrogenase, gene gap, UniProt P24751, EC 1.2.1.12
  D-glyceraldehyde 3-phosphate + phosphate + NAD(+) = (2R)-3-phospho-glyceroyl phosphate + NADH + H(+) [RHEA:10300]
  Location: Cytoplasm
  Function: Catalyzes the oxidative phosphorylation of glyceraldehyde 3-phosphate (G3P) to 1,3-bisphosphoglycerate (BPG) using the cofactor NAD. The first reaction step involves the formation of a hemiacetal intermediate between G3P and a cysteine residue, and this hemiacetal intermediate is then oxidized to a thioester, with concomitant reduction of NAD to NADH. The reduced NADH is then exchanged with the second NAD, and the thioester is attacked by a nucleophilic inorganic phosphate to produce BPG.
  Evidence for the pathway: curator inference

Pathway: glycolysis (carbohydrate degradation) in Pseudescherichia vulneris (Escherichia vulneris).
